DOT1L (Homo sapiens): relations recorded in Recon X
The pairs below are inferred automatically from reactions and complexes. Any citations are for those, not for the pair itself.

DOT1L catalyses a step that follows the step catalysed by EHMT1 [PMID 14765126]; EHMT2 [PMID 14765126]; KMT5A [PMID 14765126]; SETD7 [PMID 14765126]; SETDB1 [PMID 14765126]; SETDB2 [PMID 14765126]; SUV39H1 [PMID 14765126]; SUV39H2 [PMID 14765126].
DOT1L catalyses a step that precedes the step catalysed by EHMT1 [PMID 14765126]; EHMT2 [PMID 14765126]; KMT5A [PMID 14765126]; SETD7 [PMID 14765126]; SETDB1 [PMID 14765126]; SETDB2 [PMID 14765126]; SUV39H1 [PMID 14765126]; SUV39H2 [PMID 14765126].
DOT1L controls consumption of Peptidyl-L-lysine [PMID 14765126]; Protein N6,N6-dimethyl-L-lysine [PMID 14765126]; S-adenosyl-L-methionine [PMID 14765126].
DOT1L controls production of Protein N6,N6,N6-trimethyl-L-lysine [PMID 14765126]; Protein N6,N6-dimethyl-L-lysine [PMID 14765126]; S-adenosyl-L-homocysteine [PMID 14765126].